4-(4-(3-adamantan-1-ylureido)cyclohexyloxy)benzoic acid
Rattus norvegicus, Comparative Toxicogenomics Database, MeSH C524106

4-(4-(3-adamantan-1-ylureido)cyclohexyloxy)benzoic acid results in increased expression of protein:
- Hmox1 (PMID 23611540)

Interactions in context:
- stannous mesoporphyrin inhibits the reaction [4-(4-(3-adamantan-1-ylureido)cyclohexyloxy)benzoic acid inhibits the reaction [Streptozocin results in increased expression of ADGRE1 protein]] (PMID 23611540)
- stannous mesoporphyrin inhibits the reaction [4-(4-(3-adamantan-1-ylureido)cyclohexyloxy)benzoic acid inhibits the reaction [Streptozocin results in increased expression of FN1 protein]] (PMID 23611540)
- stannous mesoporphyrin inhibits the reaction [4-(4-(3-adamantan-1-ylureido)cyclohexyloxy)benzoic acid results in increased expression of HMOX1 protein] (PMID 23611540)
- stannous mesoporphyrin inhibits the reaction [4-(4-(3-adamantan-1-ylureido)cyclohexyloxy)benzoic acid inhibits the reaction [Streptozocin results in increased expression of IL17A protein]] (PMID 23611540)
- stannous mesoporphyrin inhibits the reaction [4-(4-(3-adamantan-1-ylureido)cyclohexyloxy)benzoic acid inhibits the reaction [Streptozocin results in increased secretion of NPHS1 protein]] (PMID 23611540)

Effects on cell and tissue processes:
- 4-(4-(3-adamantan-1-ylureido)cyclohexyloxy)benzoic acid inhibits the reaction [stannous mesoporphyrin promotes the reaction [Streptozocin results in increased DNA modification]], in Urine (PMID 23611540)
- 4-(4-(3-adamantan-1-ylureido)cyclohexyloxy)benzoic acid inhibits the reaction [stannous mesoporphyrin promotes the reaction [[Streptozocin results in increased DNA modification] which results in increased abundance of 8-Hydroxy-2'-Deoxyguanosine]], in Urine (PMID 23611540)
- 4-(4-(3-adamantan-1-ylureido)cyclohexyloxy)benzoic acid inhibits the reaction [Streptozocin results in increased positive regulation of macrophage chemotaxis], in Kidney Cortex (PMID 23611540)
- stannous mesoporphyrin inhibits the reaction [4-(4-(3-adamantan-1-ylureido)cyclohexyloxy)benzoic acid inhibits the reaction [Streptozocin results in increased positive regulation of macrophage chemotaxis]], in Kidney Cortex (PMID 23611540)
- [stannous mesoporphyrin results in decreased positive regulation of response to drug] which results in decreased susceptibility to 4-(4-(3-adamantan-1-ylureido)cyclohexyloxy)benzoic acid, in Kidney (PMID 23611540)
